iCHOv1_DG44: Heme Degradation
Organism: Cricetulus griseus
3 reactions and 4 genes.
The model file names no subsystems; reactions are grouped by the subsystem or pathway that their identifiers have in BiGG, VMH, KEGG or MetaCyc, so a group may be only a fragment of its pathway.

- 5 H+ + 3 Nicotinamide adenine dinucleotide phosphate - reduced + 3 O2 + Protoheme C34H30FeN4O4 -> Biliverdin cytosol + Carbon monoxide + Fe2+ + 3 H2O + 3 Nicotinamide adenine dinucleotide phosphate in the cytosol. Heme oxygenase 1 (EC 1.14.99.3), encoded by Hmox1 or Hmox2. MetaNetX MNXR100681.
- Biliverdin cytosol + H+ + Nicotinamide adenine dinucleotide phosphate - reduced -> Bilirubin cytosol + Nicotinamide adenine dinucleotide phosphate in the cytosol. Nad(p)h biliverdin reductase (EC 1.3.1.24), encoded by Blvrb or Blvra. Rhea 15794, 15795; KEGG R02393; MetaNetX MNXR96259.
- Biliverdin cytosol + H+ + Nicotinamide adenine dinucleotide - reduced -> Bilirubin cytosol + Nicotinamide adenine dinucleotide in the cytosol. Nadh biliverdin reductase (EC 1.3.1.24), encoded by Blvrb or Blvra. Rhea 15797, 15799; KEGG R02391; MetaNetX MNXR96260.